DNA-Combined-With-Exogenous-DNA (cpd26890) in ModelSEED biochemistry

Synonyms: DNA combined with exogenous DNA to form a recombinational junction

MetaCyc DNA-Combined-With-Exogenous-DNA

Consumed in:
- DNA-Combined-With-Exogenous-DNA <=> Resolution-of-Recombinational-Junction (rxn17822, EC 3.1.22.4)
- H2O + DNA-Combined-With-Exogenous-DNA <=> Resolution-of-Recombinational-Junction (rxn46517, EC 3.1.22.4)